Reaction: (5Z)-(15S)-11alpha-hydroxy-9,15-dioxoprostanoate:NADP+ delta13-oxidoreductase
KEGG reaction R04557

Equation:
(5Z)-11alpha-Hydroxy-9,15-dioxoprostanoate + NADP+ <=> (5Z,13E)-11alpha-Hydroxy-9,15-dioxoprost-5,13-dienoate + NADPH + H+

Compounds:
* NADPH (C00005, C21H30N7O17P3)
* NADP+ (C00006, C21H29N7O17P3)
* H+ (C00080, H)
* (5Z)-11alpha-Hydroxy-9,15-dioxoprostanoate (C04671, C20H32O5)
* (5Z,13E)-11alpha-Hydroxy-9,15-dioxoprost-5,13-dienoate (C04707, C20H30O5)

Substrate-product pairs:
* NADPH / NADP+ (RC00001)
* (5Z)-11alpha-Hydroxy-9,15-dioxoprostanoate / (5Z,13E)-11alpha-Hydroxy-9,15-dioxoprost-5,13-dienoate (RC01944)

Pathways:
* Arachidonic acid metabolism (map00590)

Enzymes:
* 13,14-dehydro-15-oxoprostaglandin 13-reductase (EC 1.3.1.48)

Orthologs:
* prostaglandin reductase 3 (PTGR3, ZADH2, K07119): human PTGR3
* prostaglandin reductase 1 (PTGR1, LTB4DH, K13948): human PTGR1
* prostaglandin reductase 2 (PTGR2, ZADH1, K13949): human PTGR2

Cross-references:
* RHEA: 11915
